L-phenylalanine degradation IV (mammalian, via side chain) (MetaCyc pathway; reactions matched in BKMS-react)

1. L-phenylalanine = phenylethylamine + CO2
   enzyme: valine decarboxylase (EC 4.1.1.14); arginine decarboxylase (EC 4.1.1.19) [Escherichia coli K-12 adiA, speA; Arabidopsis thaliana ADC1, ADC2; Bacillus subtilis subsp. subtilis str. 168 speA]; tyrosine decarboxylase (EC 4.1.1.25) [Arabidopsis thaliana TYRDC]; aromatic-L-amino-acid decarboxylase (EC 4.1.1.28) [Homo sapiens DDC; Mus musculus Ddc]; phenylalanine decarboxylase (EC 4.1.1.53)
   note: natural substrates
   ids: KEGG R00699; MetaCyc PHENYLALANINE-DECARBOXYLASE-RXN; SABIO-RK 1078; BRENDA BR313
2. L-phenylalanine + 2-oxoglutarate = phenylpyruvate + L-glutamate
   enzyme: aspartate transaminase (EC 2.6.1.1) [Homo sapiens GOT1L1, GOT1, GOT2; Mus musculus Got1l1, Got1, Got2; Saccharomyces cerevisiae S288C AAT2, AAT1; Escherichia coli K-12 aspC; Arabidopsis thaliana ASP1, ASP2, ASP3, ASP4, ASP5, PAT; Bacillus subtilis subsp. subtilis str. 168 aspB, yhdR]; diiodotyrosine transaminase (EC 2.6.1.24); tryptophan transaminase (EC 2.6.1.27) [Arabidopsis thaliana ISS1, TAA1, TAR1, TAR2]; 2-aminoadipate transaminase (EC 2.6.1.39) [Homo sapiens AADAT; Mus musculus Aadat; Saccharomyces cerevisiae S288C ARO8]; branched-chain-amino-acid transaminase (EC 2.6.1.42) [Homo sapiens BCAT1, BCAT2; Mus musculus Bcat1, Bcat2; Saccharomyces cerevisiae S288C BAT1, BAT2; Escherichia coli K-12 ilvE; Arabidopsis thaliana BCAT1, BCAT2, BCAT3, BCAT5, BCAT6; Bacillus subtilis subsp. subtilis str. 168 ilvE, ilvK]; tyrosine transaminase (EC 2.6.1.5) [Homo sapiens TAT; Mus musculus Tat; Arabidopsis thaliana ISS1, TAT]; aromatic-amino-acid transaminase (EC 2.6.1.57) [Saccharomyces cerevisiae S288C ARO8, ARO9; Escherichia coli K-12 tyrB]; aromatic-amino-acid-glyoxylate transaminase (EC 2.6.1.60); glutamine-phenylpyruvate transaminase (EC 2.6.1.64) [Homo sapiens KYAT1; Mus musculus Kyat1]; kynurenine-oxoglutarate transaminase (EC 2.6.1.7) [Homo sapiens AADAT, GOT2, KYAT1, KYAT3; Mus musculus Aadat, Got2, Kyat1, Kyat3; Saccharomyces cerevisiae S288C ARO9, BNA3]; aspartate-phenylpyruvate transaminase (EC 2.6.1.70); glutamate-prephenate aminotransferase (EC 2.6.1.79) [Arabidopsis thaliana PAT]; histidinol-phosphate transaminase (EC 2.6.1.9) [Saccharomyces cerevisiae S288C HIS5; Escherichia coli K-12 hisC; Arabidopsis thaliana HISN6A, HISN6B; Bacillus subtilis subsp. subtilis str. 168 hisC]; 2-aminobutyrate-2-oxoglutarate transaminase (EC 2.6.1.B23)
   note: Evidence suggests that in mammals mitochondrial aspartate aminotransferase (EC 2.6.1.1) catalyzes this reaction in the degradation of |FRAME: PHE| |CITS: [4623131] [16640556] [17442055]|.; natural substrates
   ids: KEGG R00694; MetaCyc RXN-10814; SABIO-RK 1074; BRENDA BS353519
3. phenylacetaldehyde + NAD+ + H2O = phenylacetate + NADH + H+
   enzyme: aminobutyraldehyde dehydrogenase (EC 1.2.1.19) [Homo sapiens ALDH1A1, ALDH9A1, ALDH2; Mus musculus Aldh1a1, Aldh9a1, Aldh2; Escherichia coli K-12 patD, puuC; Arabidopsis thaliana ALDH10A8, ALDH10A9]; aldehyde dehydrogenase (NAD+) (EC 1.2.1.3) [Homo sapiens ALDH1A1, ALDH1B1, ALDH3A2, ALDH3B2, ALDH7A1, ALDH9A1, ALDH2; Mus musculus Aldh1a1, Aldh1a7, Aldh1b1, Aldh3a2, Aldh3b2, Aldh3b3, Aldh7a1, Aldh9a1, Aldh2; Saccharomyces cerevisiae S288C ALD2, ALD3, HFD1; Arabidopsis thaliana ALDH22A1, ALDH2B4, ALDH2B7, ALDH2C4, ALDH3F1, ALDH3H1, ALDH3I1, ALDH7B4; Bacillus subtilis subsp. subtilis str. 168 ywdH, aldX, dhaS, aldY]; phenylacetaldehyde dehydrogenase (EC 1.2.1.39) [Escherichia coli K-12 feaB]; aldehyde dehydrogenase [NAD(P)+] (EC 1.2.1.5) [Homo sapiens ALDH3A1, ALDH3B1; Mus musculus Aldh3a1, Aldh3b1; Saccharomyces cerevisiae S288C ALD4]; betaine-aldehyde dehydrogenase (EC 1.2.1.8) [Homo sapiens ALDH7A1; Mus musculus Aldh7a1; Escherichia coli K-12 betA, betB; Arabidopsis thaliana ALDH10A8, ALDH10A9; Bacillus subtilis subsp. subtilis str. 168 gbsA]; aldehyde ferredoxin oxidoreductase (EC 1.2.7.5)
   note: NADP+ (see R02537); natural substrates
   ids: KEGG R02536; MetaCyc PHENDEHYD-RXN; SABIO-RK 2456; BRENDA BR36781,BS374293
4. phenylacetyl-CoA + L-glutamine = CoA + alpha-N-phenylacetyl-L-glutamine
   enzyme: glutamine N-phenylacetyltransferase (EC 2.3.1.14); glycine N-phenylacetyltransferase (EC 2.3.1.192); glutamine N-acyltransferase (EC 2.3.1.68) [Homo sapiens GLYATL1, GLYATL1B]; glycine N-benzoyltransferase (EC 2.3.1.71) [Homo sapiens GLYAT; Mus musculus Glyat]
   note: natural substrates
   ids: KEGG R02576; MetaCyc GLUTAMINE-N-PHENYLACETYLTRANSFERASE-RXN; BRENDA BR44000
5. phenylacetyl-CoA + glycine = CoA + phenylacetylglycine
   enzyme: glycine N-acyltransferase (EC 2.3.1.13) [Homo sapiens GLYAT, GLYATL2, GLYATL3; Mus musculus Gm4952, Glyat, Glyatl3, Keg1]; glycine N-phenylacetyltransferase (EC 2.3.1.192); glycine N-benzoyltransferase (EC 2.3.1.71) [Homo sapiens GLYAT; Mus musculus Glyat]
   note: natural substrates
   ids: KEGG R05841; MetaCyc RXN-10821; BRENDA BR49388
6. (R)-3-(phenyl)lactate + NAD+ = 3-phenylpyruvate + NADH + H+
   enzyme:  (EC 43380); aromatic 2-oxoacid reductase (EC 1.1.1.110); hydroxyphenylpyruvate reductase (EC 1.1.1.237) [Escherichia coli K-12 hcxB]; glyoxylate reductase (EC 1.1.1.26) [Saccharomyces cerevisiae S288C GOR1]; L-lactate dehydrogenase (EC 1.1.1.27) [Homo sapiens LDHAL6A, LDHAL6B, LDHA, LDHB, LDHC; Mus musculus Ldha, Ldhb, Ldhc; Bacillus subtilis subsp. subtilis str. 168 ldh]; D-2-hydroxyacid dehydrogenase (NADP+) (EC 1.1.1.272); D-lactate dehydrogenase (EC 1.1.1.28) [Escherichia coli K-12 ldhA]; L-2-hydroxycarboxylate dehydrogenase (NAD+) (EC 1.1.1.337); D-2-hydroxyacid dehydrogenase (NAD+) (EC 1.1.1.345); malate dehydrogenase (EC 1.1.1.37) [Homo sapiens MDH1, MDH2, PHGDH; Mus musculus Mdh1, Mdh2; Saccharomyces cerevisiae S288C MDH2, MDH1, MDH3; Escherichia coli K-12 mdh; Arabidopsis thaliana MDH1, MDH2, MDH3, At1g53240, At3g15020, At3g47520, PMDH1, PMDH2; Bacillus subtilis subsp. subtilis str. 168 mdh]; glyoxylate reductase (NADP+) (EC 1.1.1.79) [Homo sapiens GRHPR; Mus musculus Grhpr; Saccharomyces cerevisiae S288C GOR1; Escherichia coli K-12 ghrA, ghrB; Arabidopsis thaliana GLYR1, GLYR2, HPR2, HPR3]; diiodophenylpyruvate reductase (EC 1.1.1.96)
   note: NADP+ (see R01371); natural substrates
   ids: KEGG R01370; MetaCyc RXN-10816; SABIO-RK 1572,9871; BRENDA BR52504,BS186998
7. 2-phenylethylamine + H2O + O2 = 2-phenylethanal + NH3 + H2O2
   enzyme: primary-amine oxidase (EC 1.4.3.21) [Homo sapiens AOC2, AOC3, MAOA, MAOB; Mus musculus Aoc2, Aoc3, Maoa, Maob; Escherichia coli K-12 tynA; Arabidopsis thaliana At1g31672, AO1, CuAOalpha2, CuAOalpha3, CuAOgamma1, CuAOgamma2, CuAOzeta]; diamine oxidase (EC 1.4.3.22) [Homo sapiens AOC1; Mus musculus Aoc1]; monoamine oxidase (EC 1.4.3.4) [Homo sapiens MAOA, MAOB; Mus musculus Maoa, Maob]; (S)-6-hydroxynicotine oxidase (EC 1.5.3.5)
   note: see R02612 (1.4.99.4); natural substrates
   ids: KEGG R02613; MetaCyc RXN-10817; SABIO-RK 2518; BRENDA BS259121
8. phenylpyruvate + O2 = 2-hydroxyphenylacetate + CO2
   enzyme: 4-hydroxyphenylpyruvate dioxygenase (EC 1.13.11.27) [Homo sapiens HPD; Mus musculus Hpd; Arabidopsis thaliana HPD]
   note: natural substrates
   ids: KEGG R01372; MetaCyc RXN-10815; SABIO-RK 1574; BRENDA BS260708
9. ATP + phenylacetate + CoA = AMP + diphosphate + phenylacetyl-CoA
   enzyme: medium-chain acyl-CoA ligase (EC 6.2.1.2) [Homo sapiens ACSM2A, ACSM2B, ACSF2, ACSL3, ACSL6, ACSM1, ACSM3, ACSM4, ACSM5, ACSM6; Mus musculus Acsf2, Acsl3, Acsl6, Acsm1, Acsm2, Acsm3, Acsm4, Acsm5; Arabidopsis thaliana AAE11, AAE7]; 4-hydroxybenzoate-CoA ligase (EC 6.2.1.27) [Arabidopsis thaliana 4CLL6]; phenylacetate-CoA ligase (EC 6.2.1.30) [Escherichia coli K-12 paaK]
   note: natural substrates
   ids: KEGG R02539; MetaCyc RXN-10819; SABIO-RK 2458; BRENDA BR48383
Gene names in square brackets are Swiss-Prot proteins with that EC number.